Organism: Homo sapiens

Receptors in cell-cell communication lists:
- ACVR1B (Activin receptor type-1B): listed by Baccin 2019 (via LIANA), CellCall (via LIANA), CellTalkDB, ConnectomeDB2025, EMBRACE (via LIANA), Guide to Pharmacology (via LIANA), HPMR (via LIANA), LRdb, NicheNet v1, NicheNet v2, OmniPath ligrecextra, Pavlicev 2017, Qiao 2014, Ramilowski 2015, Raredon 2019, connectomeDB2020, iTALK; secreted ligand; literature supported; stimulation; TGFB; PMID 8167568, 8397373, 15196700, 32515349, 9605406, 7890768, 22267736, 16189514, 35005539
- ACVR2A (Activin receptor type-2A): listed by Baccin 2019 (via LIANA), CellCall (via LIANA), CellTalkDB, ConnectomeDB2025, EMBRACE (via LIANA), Guide to Pharmacology (via LIANA), HPMR (via LIANA), LRdb, NicheNet v1, NicheNet v2, OmniPath ligrecextra, Pavlicev 2017, Qiao 2014, Ramilowski 2015, Raredon 2019, connectomeDB2020, iTALK; secreted ligand; literature supported; stimulation; TGFB; PMID 12466190, 11266516, 15196700, 35643319, 9032295, 11266510, 9605406, 10746731, 8389764, 1646080, 24018044
- ACVR2B (Activin receptor type-2B): listed by Baccin 2019 (via LIANA), CellCall (via LIANA), CellTalkDB, ConnectomeDB2025, EMBRACE (via LIANA), Guide to Pharmacology (via LIANA), LRdb, NicheNet v1, NicheNet v2, OmniPath ligrecextra, Pavlicev 2017, Qiao 2014, Ramilowski 2015, connectomeDB2020, iTALK; secreted ligand; inferred from the human pair; literature supported; stimulation; PMID 9202237, 16446785, 20860622, 8622651, 22267736, 23331499, 35005539
- ACVR1 (Activin receptor type-1): listed by CellTalkDB, ConnectomeDB2025, EMBRACE (via LIANA), Kirouac 2010 (via LIANA), LRdb, NicheNet v1, NicheNet v2, OmniPath ligrecextra, Pavlicev 2017, Ramilowski 2015, Raredon 2019, connectomeDB2020, iTALK; secreted ligand; literature supported; stimulation; TGFB; PMID 11266516, 32515349, 16189514
- TGFBR3 (Transforming growth factor beta receptor type 3): listed by Baccin 2019 (via LIANA), CellTalkDB, Cellinker (via LIANA), ConnectomeDB2025, EMBRACE (via LIANA), LIANA consensus, LRdb, NicheNet v1, NicheNet v2, OmniPath ligrecextra, Ramilowski 2015, connectomeDB2020, iTALK; secreted ligand; literature supported; predicted; PMID 10746731
- BAMBI (BMP and activin membrane-bound inhibitor homolog): listed by CellTalkDB, EMBRACE (via LIANA), HPMR (via LIANA), LIANA consensus, LRdb, NicheNet v1, NicheNet v2, OmniPath ligrecextra, Ramilowski 2015, Raredon 2019, connectomeDB2020, iTALK; secreted ligand; literature supported; stimulation; TGFB; PMID 10918299
- ENG (Endoglin): listed by Baccin 2019 (via LIANA), CellTalkDB, ConnectomeDB2025, EMBRACE (via LIANA), LIANA consensus, LRdb, NicheNet v1, NicheNet v2, OmniPath ligrecextra, Ramilowski 2015, connectomeDB2020, iTALK; secreted ligand; literature supported; predicted; PMID 9872992, 16189514
- ACVR1C (Activin receptor type-1C): listed by CellCall (via LIANA), ConnectomeDB2025, Guide to Pharmacology (via LIANA), NicheNet v1, NicheNet v2, OmniPath ligrecextra, connectomeDB2020; secreted ligand; inferred from the human pair; predicted; stimulation; PMID 15196700
- ACVR1B+ACVR2A: listed by CellChatDB (via LIANA), CellChatDB v2, CellPhoneDB (via LIANA), ICELLNET (via LIANA), ICELLNET v2, OmniPath ligrecextra; ACTIVIN signalling; secreted signaling; KEGG: hsa04350; Cytokine: TGF; stimulation; PMID 8622651, 8721982
- ACVR1B+ACVR2B: listed by CellChatDB (via LIANA), CellChatDB v2, CellPhoneDB (via LIANA), ICELLNET (via LIANA), ICELLNET v2, OmniPath ligrecextra; ACTIVIN signalling; secreted signaling; KEGG: hsa04351; Cytokine: TGF; stimulation; PMID 8622651, 8721982
- SMAD3 (SMAD family member 3): listed by CellTalkDB, LRdb, OmniPath ligrecextra; PMID 32196115
- ACTR2 (Actin-related protein 2): listed by LIANA consensus
- ACVR1+ACVR2A: listed by CellPhoneDB (via LIANA)
- ACVR1+ACVR2B: listed by CellPhoneDB (via LIANA)
- ACVR1C+ACVR2A: listed by CellPhoneDB (via LIANA)
- ACVR1C+ACVR2B: listed by CellPhoneDB (via LIANA)
- ACVRL1 (Activin receptor type-1-like): listed by NicheNet v1; predicted
- BMPR2 (Bone morphogenetic protein receptor type-2): listed by ConnectomeDB2025; PMID 12493742, 35643319
- GDF1 (Embryonic growth/differentiation factor 1): listed by OmniPath ligrecextra; inhibition
- GDF3 (Growth/differentiation factor 3): listed by OmniPath ligrecextra; inhibition
- NODAL (Nodal homolog): listed by OmniPath ligrecextra; inhibition
- TGFB1 (Transforming growth factor beta-1 proprotein): listed by OmniPath ligrecextra; inhibition
- TGFB2 (Transforming growth factor beta-2 proprotein): listed by OmniPath ligrecextra; inhibition
- TGFB3 (Transforming growth factor beta-3 proprotein): listed by OmniPath ligrecextra; inhibition

Ligand: INHBA
Protein name: Inhibin beta A chain